5 reactions in ModelSEED biochemistry, ordered through shared intermediates.

1. rxn01401 | spermidine:(acceptor) oxidoreductase | H2O + O2 + Spermidine => H2O2 + 4-Aminobutanal + 1,3-Propanediamine | EC 1.5.3.14, 1.5.99.6
2. rxn05118 | R07408 | 4-Aminobutanal <=> H2O + H+ + 1-Pyrroline | EC 2.6.1.82
3. rxn24156 | RXN-6421.c | H2O + O2 + Spermine => H2O2 + 1,3-Propanediamine + 1-(3-aminopropyl)-4-aminobutanal | EC 1.5.3.14
4. rxn24158 | RXN-6424.c | 1-(3-aminopropyl)-4-aminobutanal <=> H2O + 1-(3-aminopropyl)-pyrrolinium
5. rxn24159 | RXN-6425.c | 1-(3-aminopropyl)-pyrrolinium <=> H+ + 1,5-diazabicyclononane

These steps belong to the MetaCyc pathway spermine and spermidine degradation II.
Classes: Spermine and Spermidine Degradation; Amine and Polyamine Degradation; Degradation/Utilization/Assimilation